An enzyme class
Reactions measured:
- NAD+ + D-Lactate <-> Pyruvate + NADH + H+
- NAD+ + Glucose 6-phosphate <-> NADH + H+ + 6-Phospho-D-gluconate
- L-Sorbose 1-phosphate <-> D-Sorbitol 6-phosphate
- 2 NAD+ + H2O + UDPgalactose <-> 2 NADH + 2 H+ + UDP-D-galacturonate
- NAD+ + 2-Hydroxybutyrate <-> NADH + H+ + 2-Oxobutyrate
- NADP+ + Xylitol <-> H+ + NADPH + D-Xylose
- NADP+ + L-Gulonate <-> H+ + NADPH + D-Glucuronate
- NADP+ + Testosterone <-> H+ + NADPH + Androst-4-ene-3,17-dione
- NADP+ + 3beta-Hydroxyandrost-5-en-17-one <-> H+ + NADPH + Androst-4-ene-3,17-dione
- NADP+ + Estradiol-17beta <-> H+ + NADPH + Estrone
- NAD+ + 5alpha-Androstane-3alpha-ol-17-one <-> NADH + H+ + 5alpha-Androstane-3,17-dione
- H+ + NADPH + Methylglyoxal <-> NADP+ + Hydroxyacetone
- H2O + 2 NADP+ + dTDPglucose <-> 2 H+ + 2 NADPH + dTDP-D-glucuronate
- NAD+ + 4-Pyridoxate <-> NADH + H+ + 2-Methyl-3-hydroxy-5-formylpyridine-4-carboxylate
- H+ + NADPH + beta-D-Galactose <-> NADP+ + 3-Keto-beta-D-galactose
- NADP+ + D-Sorbitol 6-phosphate <-> H+ + NADPH + Sorbose 1-phosphate
- NADH + H+ + Butanal <-> NAD+ + 1-Butanol
- H+ + NADPH + Butanal <-> NADP+ + 1-Butanol
- NADP+ + Indan-1-ol <-> H+ + NADPH + Indanone
- NAD+ + (S)-Mandelate <-> NADH + H+ + alpha-Oxo-benzeneacetic acid
- NADH + H+ + CO2 + 5-Acetamidopentanoate <-> NAD+ + H2O + 6-Acetamido-2-oxohexanoate
- NAD+ + 4-Phospho-D-erythronate <-> NADH + H+ + 2-Oxo-3-hydroxy-4-phosphobutanoate
- NADP+ + 1-Alkyl-sn-glycero-3-phosphate <-> H+ + NADPH + O-Alkylglycerone phosphate
- NAD+ + 2-Dehydro-3-deoxy-D-arabinonate <-> NADH + H+ + (4S)-5-Hydroxy-2,4-dioxopentanoate
- NADH + H+ + 3-Hydroxy-2-methylpyridine-4,5-dicarboxylate <-> NAD+ + H2O + 2-Methyl-3-hydroxy-5-formylpyridine-4-carboxylate
- NAD+ + 3alpha,7alpha,24-Trihydroxy-5beta-cholestanoyl-CoA <-> NADH + H+ + 3alpha,7alpha-Dihydroxy-5beta-24-oxocholestanoyl-CoA
- NAD+ + 3alpha,7alpha,12alpha,24-Tetrahydroxy-5beta-cholestanoyl-CoA <-> NADH + H+ + 3alpha,7alpha,12alpha-Trihydroxy-5beta-24-oxocholestanoyl-CoA
- NAD+ + Coenzyme A + Ethylene oxide <-> NADH + H+ + Acetyl-CoA
- NAD+ + 6-Hydroxycyclohex-1-enecarbonyl-CoA <-> NADH + H+ + 6-Ketoxycyclohex-1-ene-1-carboxyl-CoA
- NAD+ + 2-Hydroxycyclohexane-1-carboxyl-CoA <-> NADH + H+ + 2-Ketocyclohexane-1-carboxyl-CoA
- NAD+ + L-Idonate <-> NADH + H+ + 5-Dehydro-D-gluconate
- H+ + NADPH + 4-Carboxybenzaldehyde <-> NADP+ + 4-Carboxybenzyl alcohol
- H+ + NADPH + S-1360 <-> NADP+ + HP1
- NADP+ + Acenaphthen-1-ol <-> H+ + NADPH + 1-Acenaphthenone
- H+ + NADPH + Benzaldehyde <-> NADP+ + Benzyl alcohol
- NADP+ + Benzene dihydrodiol <-> H+ + NADPH + Catechol
- H+ + NADPH + D-Erythrose <-> NADP+ + Erythritol
- H+ + NADPH + Glyceraldehyde <-> NADP+ + Glycerol
- H+ + NADPH + D-Ribose <-> NADP+ + Ribitol
- H+ + NADPH + m-Nitrobenzaldehyde <-> NADP+ + m-Nitrobenzyl alcohol
- H+ + NADPH + o-Nitrobenzaldehyde <-> NADP+ + o-Nitrobenzyl alcohol
- H+ + NADPH + p-Nitrobenzaldehyde <-> NADP+ + p-Nitrobenzyl alcohol
- H+ + NADPH + Pyridine-3-aldehyde <-> NADP+ + 3-Pyridinemethanol
- H+ + NADPH + 5alpha-Androstane-17beta-ol-3-one <-> NADP+ + 3beta-Androstanediol
- H+ + NADPH + 9,10-Phenanthroquinone <-> NADP+ + Phenanthrene-9,10-diol
- NAD+ + 3alpha-Hydroxy-5alpha-pregnan-20-one <-> NADH + H+ + 5alpha-Pregnane-3,20-dione
- H+ + NADPH + Phenylglyoxal <-> Unknown + NADP+
- NAD+ + 3beta-Hydroxyandrost-5-en-17-one <-> NADH + H+ + Androst-5-ene-3,17-dione
- H+ + NADPH + 4-Nitroacetophenone <-> NADP+ + 1-(4-Nitrophenyl)ethanol
- NADH + H+ + 5alpha-Androstane-17beta-ol-3-one <-> NAD+ + 5alpha-Androstane-3alpha,17beta-diol
- H+ + NADPH + 5alpha-Androstane-17beta-ol-3-one <-> NADP+ + 5alpha-Androstane-3alpha,17beta-diol
- NADH + H+ + Cyclohex-2-enone <-> NAD+ + Cyclohex-2-en-1-ol
- NADP+ + Cyclohex-2-en-1-ol <-> H+ + NADPH + Cyclohex-2-enone
- H+ + NADPH + Dimethylglyoxal <-> NADP+ + Acetoin
- H+ + NADPH + 5alpha-Androstane-17beta-ol-3-one <-> NADP+ + 5alpha-Androstan-3beta,17beta-diol
- H+ + NADPH + 4-Benzoylpyridine <-> Unknown + NADP+
- H+ + NADPH + 2-Oxobutyrate <-> NADP+ + D-2-Hydroxybutyrate
- Pyruvate + H+ + NADPH <-> NADP+ + D-Lactate
- H+ + NADPH + 4-Methyl-2-oxopentanoate <-> NADP+ + D-2-Hydroxyisocaproate
- H+ + NADPH + 2-Oxopentanoate <-> NADP+ + D-2-Hydroxyvalerate
- H+ + NADPH + alpha-Ketovaline <-> NADP+ + D-2-Hydroxyisovalerate
- H+ + NADPH + 2-Oxohexanoate <-> NADP+ + D-2-Hydroxycaproate
- H+ + NADPH + Menadione <-> NADP+ + Menadiol
- H+ + NADPH + Succinate semialdehyde <-> NADP+ + 4-Hydroxybutanoate
- H+ + NADPH + Testosterone <-> NADP+ + 5beta-Androstane-17beta-ol-3-one
- H+ + NADPH + 2-Carboxybenzaldehyde <-> NADP+ + 2-(Hydroxymethyl)benzoic acid
- H+ + NADPH + Pyridine-4-aldehyde <-> NADP+ + 4-Pyridinemethanol
- NADPH + 5alpha-Dihydrotestosterone-17beta-glucuronide <-> NADP+ + 5alpha-Androstane-3beta-hydroxy,17beta-glucuronide
- NADPH + 5alpha-Dihydrotestosterone-17beta-glucuronide <-> NADP+ + 5alpha-Androstane-3alpha-hydroxy,17beta-glucuronide
- NADPH + 5alpha-Dihydrotestosterone-17beta-sulfate <-> NADP+ + 5alpha-Androstan-3beta-hydroxy-17beta-sulfate
- NADPH + 5alpha-Dihydrotestosterone-17beta-sulfate <-> NADP+ + 5alpha-Androstan-3alpha-hydroxy-17beta-sulfate
- NADPH + Tibolone <-> NADP+ + 3beta-Hydroxytibolone
- NADPH + Tibolone <-> NADP+ + 3alpha-Hydroxytibolone
- NADPH + Tibolone-beta17-sulphate <-> NADP+ + 3beta-Hydroxytibolone-beta17-sulphate
- NAD+ + Isopyridoxal <-> NADH + H+ + 5-Pyridoxolactone
- NADP+ + 5alpha-Androstane-17beta-ol-3-one <-> H+ + NADPH + Testosterone
- H+ + NADPH + 5alpha-Androstane-3alpha-ol-17-one <-> NADP+ + 5alpha-Androstane-3alpha,17beta-diol
- H+ + NADPH + Epiandrosterone <-> Unknown + NADP+
- H+ + NADPH + Estrone 3-sulfate <-> Unknown + NADP+
- H+ + NADPH + 3alpha-Hydroxy-5beta-androstan-17-one <-> NADP+ + 5beta-Androstane-3alpha,17beta-diol
- H+ + NADPH + Androst-4-ene-3,17-dione <-> NADP+ + Epitestosterone
- 2 H+ + 2 NADPH + 1,4-Naphthoquinone <-> 2 NADP+ + Hydronaphthoquinone
- H+ + NADPH + 1,4-Benzoquinone <-> NADP+ + Hydroquinone
- H+ + NADPH + 1,2-Naphthoquinone <-> NADP+ + Naphthalene-1,2-diol
- H+ + NADPH + 5-Hydroxy-1,4-naphthoquinone <-> NADP+ + 1,4,5-Naphthalenetriol
- NADPH + Methyl-1,4-benzoquinone <-> NADP+ + Methylhydroquinone
- 2 H+ + 2 NADPH + 2-Methyl-5-hydroxy-1,4-naphthoquinone <-> 2 NADP+ + 2-Methyl-5-hydroxy-hydronaphthoquinone
- NADPH + 2,3-Dimethoxy-5-methyl-1,4-benzoquinone <-> NADP+ + 2,3-Dimethoxy-5-methyl-hydroquinone
- NADP+ + 20alpha-Hydroxy-4-pregnen-3-one <-> H+ + NADPH + Progesterone
- NADH + H+ + 2-Oxohexanoate <-> NAD+ + 2-Hydroxyhexanoate
- NADH + H+ + 4-Methyl-2-oxopentanoate <-> NAD+ + 2-Hydroxyisocaproate
- NAD+ + Phenyllactate <-> NADH + H+ + Phenylpyruvate
- NADH + H+ + alpha-Oxo-benzeneacetic acid <-> NAD+ + Mandelate
- NADH + H+ + Keto-tert-leucine <-> NAD+ + 2-Hydroxy-3,3-dimethylbutanoate
- NAD+ + L-Lactate <-> Pyruvate + NADH + H+
- NADH + H+ + 2-Oxohexanoate <-> NAD+ + 2-Hydroxycaproate
- NADH + H+ + 2-Oxopentanoate <-> NAD+ + 2-Hydroxyvalerate
- NADH + H+ + alpha-Ketovaline <-> NAD+ + 2-Hydroxyisovalerate
- NADH + H+ + 4-Methyl-2-oxopentanoate <-> NAD+ + D-2-Hydroxyisocaproate
- NADH + H+ + Methylglyoxal <-> NAD+ + Hydroxyacetone
- NADH + H+ + Glyceraldehyde <-> NAD+ + Glycerol
- H+ + NADPH + Isatin <-> NADP+ + 2,3-Dihydroxyindole
- NADH + H+ + Isatin <-> NAD+ + 2,3-Dihydroxyindole
- H+ + NADPH + 5alpha-Androstane-3alpha-ol-17-one <-> NADP+ + 5alpha-Androstane-3alpha,17alpha-diol
- H+ + NADPH + 3beta-Hydroxyandrost-5-en-17-one <-> NADP+ + 5-Androstene-3beta,17alpha-diol
- NADP+ + Estradiol-17alpha <-> H+ + NADPH + Estrone
- NADP+ + Estradiol-17alpha 3-D-glucuronoside <-> H+ + NADPH + Estrone glucuronide
- H+ + NADPH + 1-Phenyl-1,2-propanedione <-> Unknown + NADP+
- H+ + NADPH + 2,3-Heptanedione <-> Unknown + NADP+
- H+ + NADPH + 3,4-Hexanedione <-> NADP+ + Propioin
- NADP+ + R-(+)-1-Phenylethanol <-> H+ + NADPH + Acetophenone
- NAD+ + R-(+)-1-Phenylethanol <-> NADH + H+ + Acetophenone
- NAD+ + Hexanoyl-CoA <-> NADH + H+ + trans-Hex-2-enoyl-CoA
- NAD+ + Decanoyl-CoA <-> NADH + H+ + trans-Dec-2-enoyl-CoA
- NADH + H+ + 9,10-Phenanthroquinone <-> NAD+ + Phenanthrene-9,10-diol
- NAD+ + 2-Dehydro-3-deoxy-L-fuconate <-> NADH + H+ + 2,4-Didehydro-3-deoxy-L-fuconate
- NAD+ + 2-Dehydro-3-deoxy-D-xylonate <-> NADH + H+ + (4S)-5-Hydroxy-2,4-dioxopentanoate
- NAD+ + 2-Dehydro-3-deoxy-L-fuconate <-> NADH + H+ + 2 L-Lactate
- NADP+ + 5alpha-Androstane-3alpha-ol-17-one <-> H+ + NADPH + 5alpha-Androstane-3,17-dione
- NADP+ + 5alpha-Androstane-17beta-ol-3-one <-> H+ + NADPH + 5alpha-Androstane-3,17-dione
- NAD+ + Xylitol 5-phosphate <-> NADH + H+ + D-Xylulose 5-phosphate
- NADH + H+ + N-Carbobenzoxy-6-amino-2-oxohexanoic acid <-> NAD+ + N-Carbobenzoxy-L-oxylysine
- H+ + PEG-NADH + N-Carbobenzoxy-6-amino-2-oxohexanoic acid <-> NAD+ + N-Carbobenzoxy-L-oxylysine
- NAD+ + 2-Dehydro-3-deoxy-L-gluconate <-> NADH + H+ + 2,4-Didehydro-3-deoxy-L-gluconate
- NAD+ + 2-Dehydro-3-deoxy-D-arabinonate <-> NADH + H+ + 2,4-Didehydro-3-deoxy-D-arabinonate
- NADH + H+ + FAD <-> NAD+ + FADH2
- NADH + H+ + 2,6-Dichloroindophenol <-> NAD+ + Reduced 2,6-dichlorophenolindophenol
- NADH + H+ + Cytochrome c <-> NAD+ + Reduced cytochrome c
- NADP+ + 1,2,3,4-Tetrahydronaphth-1-ol <-> H+ + NADPH + alpha-Tetralone
- H+ + NADPH + FAD <-> NADP+ + FADH2
- NAD+ + Corticosterone <-> NADH + H+ + 11-Dehydrocorticosterone
- NAD+ + Cortisol <-> NADH + H+ + Cortisone
- NADH + H+ + Nitroblue tetrazolium <-> NAD+ + Reduced nitroblue tetrazolium
- 2 NADH + 2 H+ + O2 <-> 2 NAD+ + 2 H2O
- NAD+ + 5alpha-Androstane-3beta-ol-17-one <-> NADH + H+ + 5alpha-Androstane-3,17-dione
- NAD+ + 3alpha-Hydroxy-5alpha-pregnan-20-one <-> NADH + H+ + 5alpha-Pregnane-3beta-ol-20-one
- H+ + NADPH + 3-Methylcyclohexanone <-> NADP+ + 3-Methylcyclohexanol
- NADH + H+ + 3-Methylcyclohexanone <-> NAD+ + 3-Methylcyclohexanol
- H+ + NADPH + 4-Methylcyclohexanone <-> NADP+ + 4-Methylcyclohexanol
- NADH + H+ + 4-Methylcyclohexanone <-> NAD+ + 4-Methylcyclohexanol
- NADP+ + Nerol <-> H+ + NADPH + cis-Citral
- NAD+ + Nerol <-> NADH + H+ + cis-Citral
- H+ + NADPH + Citronellal <-> NADP+ + Citronellol
- NADH + H+ + Citronellal <-> NAD+ + Citronellol
- H+ + NADPH + 1-Pentanal <-> NADP+ + 1-Pentanol
- NAD+ + 1-Pentanol <-> NADH + H+ + 1-Pentanal
- H+ + NADPH + 2,4-Dimethyl-3-pentanone <-> NADP+ + 2,4-Dimethyl-3-pentanol
- NADH + H+ + 2,4-Dimethyl-3-pentanone <-> NAD+ + 2,4-Dimethyl-3-pentanol
- NADP+ + (-)-Menthol <-> H+ + NADPH + (-)-Menthone
- NADP+ + (+)-Neomenthol <-> H+ + NADPH + (-)-Menthone
- NADP+ + (-)-trans-Carveol <-> H+ + NADPH + (-)-Carvone
- H+ + NADPH + (-)-alpha-Thujone <-> NADP+ + (-)-Thujol
- H+ + NADPH + (-)-Fenchone <-> NADP+ + (+)-beta-Fenchol
- H+ + NADPH + (+)-Camphor <-> NADP+ + (+)-Borneol
- NADP+ + (-)-Borneol <-> H+ + NADPH + (-)-Camphor
- NADH + H+ + 1,4-Cyclohexanedione <-> NAD+ + 1,4-Cyclohexanediol
- H+ + NADPH + Adriamycin <-> NADP+ + Doxorubicinol
- H+ + NADPH + L-Xylo-3-hexulose <-> NADP+ + D-Sorbitol
- NADP+ + Xylitol <-> H+ + NADPH + L-Xylulose
- H+ + NADPH + D-Ribulose <-> NADP+ + Ribitol
- H+ + NADPH + Phenylglyoxal <-> NADP+ + 2-Hydroxyacetophenone
- H+ + NADPH + 17alpha-Hydroxyprogesterone <-> NADP+ + Androst-4-ene-3,17-dione
- H+ + NADPH + 3-Dehydroecdysone <-> NADP+ + Ecdysone
- NADP+ + L-Arabitol <-> H+ + NADPH + L-Arabinose
- H+ + NADPH + D-Galactose <-> NADP+ + Galactitol
- H+ + NADPH + D-Glucose <-> NADP+ + D-Sorbitol
- NADH + H+ + D-Xylose <-> NAD+ + Xylitol
- H+ + NADPH + Prostaglandin H2 <-> NADP+ + Prostaglandin F2alpha
- H+ + NADPH + Glyoxal <-> NADP+ + Glycolaldehyde
- H+ + NADPH + 5alpha-Androstan-3alpha-ol-17-one <-> NADP+ + 5alpha-Androstane-3alpha,17beta-diol
- H+ + NADPH + 5alpha-Androstane-3beta-ol-17-one <-> NADP+ + 3beta-Androstanediol
- H+ + NADPH + 3-Fluorobenzaldehyde <-> NADP+ + 3-Fluorobenzyl alcohol
- H+ + NADPH + Cinnamaldehyde <-> NADP+ + Cinnamyl alcohol
- NADP+ + 3-Hydroxybenzyl alcohol <-> H+ + NADPH + 3-Hydroxybenzaldehyde
- H+ + NADPH + Isopropylbenzaldehyde <-> NADP+ + 2-Isopropylbenzyl alcohol
- H+ + NADPH + Erythrose <-> NADP+ + Erythritol
- H+ + NADPH + Xylose <-> NADP+ + Xylitol
- H+ + NADPH + Arabinose <-> NADP+ + Arabitol
- H+ + NADPH + Glucose <-> NADP+ + Sorbitol
- H+ + NADPH + Galactose <-> NADP+ + Galactitol
- NADP+ + trans-2-Hexenol <-> H+ + NADPH + trans-2-Hexenal
- H+ + NADPH + 4-Hydroxy-2-nonenal <-> NADP+ + 4-Hydroxynonenol
- H+ + NADPH + Malondialdehyde <-> NADP+ + 3-Hydroxypropanal
- H+ + NADPH + Decanal <-> NADP+ + 1-Decanol
- H+ + NADPH + Salicylaldehyde <-> NADP+ + Salicyl alcohol
- NADPH + AKR4C8 <-> Enzyme-ligand complex
- NADP+ + AKR4C8 <-> Enzyme-ligand complex
- NADH + AKR4C8 <-> Enzyme-ligand complex
- NAD+ + AKR4C8 <-> Enzyme-ligand complex
- NADPH + AKR4C9 <-> Enzyme-ligand complex
- NADP+ + AKR4C9 <-> Enzyme-ligand complex
- NADH + AKR4C9 <-> Enzyme-ligand complex
- NAD+ + AKR4C9 <-> Enzyme-ligand complex
- H+ + NADPH + D-Xylulose <-> NADP+ + Xylitol
- NADH + 2 Hexacyanoferrate(III) <-> NAD+ + H+ + 2 Hexacyanoferrate(II)
- H+ + NADPH + (E)-2-Pentenal <-> NADP+ + (E)-2-Penten-1-ol
- H+ + NADPH + trans-2-Nonenal <-> NADP+ + trans-2-Nonenol
- NADPH + Crotonaldehyde <-> NADP+ + 2-Buten-1-ol
- NADP+ + 2-Propen-1-ol <-> H+ + NADPH + Acrolein
- H+ + NADPH + Propanal <-> NADP+ + 1-Propanol
- H+ + NADPH + Quinuclidinone <-> NADP+ + Quinuclidin-2-ol
- H+ + NADPH + 5beta-Androstane-3,17-dione <-> NADP+ + 5beta-Androstane-3beta-ol-17-one
- NAD+ + (R)-3-Hydroxybutanoate <-> NADH + H+ + Acetoacetate
- NAD+ + D-Threonine <-> NADH + H+ + 2-Amino-acetoacetate
- NADH + H+ + Acetoacetate <-> NAD+ + (S)-3-Hydroxybutanoate

EC 1.1.1, With NAD(+) or NADP(+) as acceptor (SABIO-RK enzyme)
Class: Oxidoreductases > Acting on the CH-OH group of donors > With NAD(+) or NADP(+) as acceptor